Organism: Homo sapiens

Regulation collected from pathway and interaction resources:
1. AR (Androgen receptor) regulates transcription of [this gene product] [HTRIdb; PMID 20610535]

Intercellular roles and location: intracellular, plasma membrane, transmembrane

Target: TMEM163
Identifier: Q8TC26
Protein name: Transmembrane protein 163